Holo-[carboxylase] (cpd12848) in ModelSEED biochemistry

formula C17H27N5O4R2S, charge 0, mass 399.0; SMILES *NC(=O)[C@H](CCCCNC(=O)CCCC[C@@H]1SCC2NC(=O)NC21)NC(*)=O

Synonyms: Biotin-carboxyl-carrier protein

KEGG C06250; BiGG btnCCP

Formed in:
- Acetyl-CoA + Carboxybiotin-carboxyl-carrier protein <=> Malonyl-CoA + Holo-[carboxylase] (rxn06673, EC 6.4.1.2)
- Biocytin + Peptide <=> Holo-[carboxylase] (rxn06806, EC 3.4.-.-)
- Biotinyl-5-AMP + Apo-[carboxylase] <=> AMP + 2 H+ + Holo-[carboxylase] (rxn06864, EC 6.3.4.10, 6.3.4.11)
- Biocytin + 2 Peptide <=> 2 H2O + Holo-[carboxylase] (rxn15498, EC 3.4.-.-)
Consumed in:
- ATP + H2CO3 + Holo-[carboxylase] <=> ADP + Phosphate + H+ + Carboxybiotin-carboxyl-carrier protein (rxn06672, EC 6.3.4.14)
- 3 H2O + Holo-[carboxylase] <=> Biocytin + Peptide (rxn31455)
- ATP + H2CO3 + Holo-[carboxylase] <=> 3 ADP + Phosphate + Carboxybiotin-carboxyl-carrier protein (rxn31681, EC 6.3.4.14)